A KEGG ortholog group

Functional classification:
* KEGG Orthology (KO) > Brite Hierarchies > Protein families: genetic information processing > Ubiquitin system
* Ubiquitin system > Ubiquitin ligases (E3) > UBL E3 ligases

Name of this ortholog: E3 ISG15--protein ligase
KEGG ortholog K22372
Symbol: HERC5_6
EC: 2.3.2.-

Genes in model organisms:
* Homo sapiens (human): HERC5, HERC6
* Mus musculus (house mouse): Herc6
* Rattus norvegicus (rat): Herc6

Cross-references:
* GO: 0042296

References:
* Oudshoorn D et al. HERC6 is the main E3 ligase for global ISG15 conjugation in mouse cells. PLoS One 7:e29870 (2012) doi:10.1371/journal.pone.0029870
